Curated chemical-gene interactions, Comparative Toxicogenomics Database
Organism: Rattus norvegicus

The compound results in decreased expression of protein:
- Edn1 (PMID 16324314)

Compound: geranylgeranylacetone (MeSH C031049)
